Pathway figure: Astragalus mongholicus and Hedyotis diffusa willd inhibit cell proliferation by attenuating the miR-582-3p-p27 signaling pathway in LUAD
Paper: Astragalus mongholicus and Hedyotis diffusa willd inhibit cell proliferation by attenuating the miR-582-3p-p27 signaling pathway in LUAD. Haipeng Sun, et al. Sci Rep. 2025;15(NA). PMC12008290, F10
Automatic matches of the figure's words to Homo sapiens gene names (unchecked): CDK2, CCND1, CDK4

Caption: The mechanism by which A-H inhibits cell proliferation by attenuating the miR-582-3p-p27 signal pathway
